Equation: 3-phosphonopyruvate + H2O = pyruvate + phosphate + H(+)
Participants:
- 3-phosphonopyruvate [3-phosphonatopyruvate(2−)]: CHEBI:71402; formula C3H3O6P, charge -2; SMILES O=C([O-])C(=O)CP(=O)([O-])O
- H2O [water]: CHEBI:15377; formula H2O, charge 0; SMILES O
- pyruvate: CHEBI:15361; formula C3H3O3, charge -1; SMILES CC(=O)C(=O)[O-]
- phosphate [hydrogenphosphate]: CHEBI:43474; formula HO4P, charge -2; SMILES O=P([O-])([O-])O
- H(+) [hydron]: CHEBI:15378; formula H, charge 1; SMILES [H+]
Reaction SMILES (left to right): O=C([O-])C(=O)CP(=O)([O-])O.[H]O[H]>>CC(=O)C(=O)[O-].O=P([O-])([O-])O.[H+]
Status: approved, chemically balanced.

Enzymes curated in Swiss-Prot (1 proteins, 1 organisms):
- Variovorax sp. (strain Pal2): pphA (Q84G06; experimental; PMID:12697754)

Literature: PMID:12697754, PMID:10648102, PMID:16981709

Enzyme classification: EC 3.11.1.3, phosphonopyruvate hydrolase
Gene Ontology function: GO:0033978 phosphonopyruvate hydrolase activity
Cross-references: MetaCyc 3.11.1.3-RXN; KEGG R08200
Rhea entry RHEA:16673.
